Organism: Methanosarcina mazei (strain ATCC BAA-159 / DSM 3647 / Goe1 / Go1 / JCM 11833 / OCM 88) (Methanosarcina frisia)

Sub-pathway: AMP from IMP
Step 1 of 2: Adenylosuccinate synthetase, gene purA (MM_0801), UniProt Q8PYQ9, EC 6.3.4.4
  IMP + L-aspartate + GTP = N(6)-(1,2-dicarboxyethyl)-AMP + GDP + phosphate + 2 H(+) [RHEA:15753]
  Cofactors: Mg(2+)
  Location: Cytoplasm
  Function: Plays an important role in the de novo pathway of purine nucleotide biosynthesis. Catalyzes the first committed step in the biosynthesis of AMP from IMP.
  Evidence for the pathway: by sequence model

Pathway: AMP biosynthesis via de novo pathway (purine metabolism) in Methanosarcina mazei (strain ATCC BAA-159 / DSM 3647 / Goe1 / Go1 / JCM 11833 / OCM 88) (Methanosarcina frisia).
